Pathway figure: Genome Information of Methylobacterium oryzae, a Plant-Probiotic Methylotroph in the Phyllosphere
Paper: Genome Information of Methylobacterium oryzae, a Plant-Probiotic Methylotroph in the Phyllosphere. Min-Jung Kwak, et al. PLoS One. 2014;9(9):e106704. PMC4161386, F6

Caption: Its genome contains an assortment of genes that may contribute to adaption to the phyllosphere, interaction with plants, and promotion of plant growth. H4F, tetrahydrofolate; H4MPT, tetrahydromethanopterin; MFR, methanofuran; PGA, phosphoglycerate; PEP, phosphoenolpyruvate; OAA, oxaloacetate; EMC, ethylmalonyl-CoA pathway; TCA, tricarboxylic acid cycle; ACC, 1-aminocyclopropane-1-carboxylate; AccD, 1-aminocyclopropane-1-carboxylate deaminase; DMAPP, dimethylallyl diphosphate; MiaA, tRNA isopentenylpyrophosphate transferase; PQQ, pyrroloquinoline quinone.
